Reaction: H2O + 2-Aminobenzoyl-KARFSKQ-N-(2,4-dinitrophenyl)ethylenediamine <-> FSKQ-N-(2,4-dinitrophenyl)ethylenediamine + 2-Aminobenzoyl-KAR (SABIO-RK)
MetaNetX Reaction: MNXR130635

Trypanosoma cruzi: cruzipain (EC 3.4.22.51).
  H2O + 2-Aminobenzoyl-KARFSKQ-N-(2,4-dinitrophenyl)ethylenediamine => FSKQ-N-(2,4-dinitrophenyl)ethylenediamine + 2-Aminobenzoyl-KAR; rate law Michaelis-Menten; recombinant; pH 6.5, 30 °C; Km(2-Aminobenzoyl-KARFSKQ-N-(2,4-dinitrophenyl)ethylenediamine) 6e-06 M, kcat/Km(2-Aminobenzoyl-KARFSKQ-N-(2,4-dinitrophenyl)ethylenediamine) 2.27e+05 M^-1 s^-1, kcat 1.3 s^-1